Regulog: MdcY - Rhodospirillales
Species: Rhodospirillales
Database: RegPrecise 3
Biological process: Malonate metabolism
Regulator family: GntR/Others
Regulator type: Transcription factor
Genomes: Magnetospirillum magnetotacticum MS-1 (4 genes); Magnetospirillum magneticum AMB-1 (4 genes)
Most common sites: TTGTATACGT, ATGTATACTC, TTGGATACAA

Regulated gene orthologs, most conserved first:
- mdcY (Transcriptional regulator of malonate metabolism, GntR family): 2 of 2 genomes (Magn03010729, amb3585)
- matB (Malonyl-CoA synthase): 2 of 2 genomes (Magn03010728, amb3584)
- amb2561 (Enoyl-CoA hydratase (EC 4.2.1.17)): 2 of 2 genomes (Magn03010727, amb3583)
- fadB (Dehydrogenase with different specificities): 2 of 2 genomes (Magn03010726, amb3582)
